Organism: Gibberella fujikuroi (strain CBS 195.34 / IMI 58289 / NRRL A-6831) (Bakanae and foot rot disease fungus) (Fusarium fujikuroi)

Member: Non-reducing polyketide synthase fsr1, gene FSR1, UniProt S0DTP6, EC 2.3.1.-
  Function: Non-reducing polyketide synthase; part of the gene cluster that mediates the biosynthesis of fusarubins, highly pigmented naphthoquinones responsible for the coloration of the fruiting bodies (PubMed:22492438, PubMed:23825955). The non-reducing polyketide synthase FSR1 is responsible for the condensation of seven acetyl-CoA units to yield a haptaketide (PubMed:22492438). After rings A and B are formed by aldol-type cyclization, the PKS-derived product is released as 6-O-demethylfusarubinaldehyde (PubMed:22492438). Then, two hydroxyl groups at C-5 and C-10 are incorporated by FSR3, and simultaneously hydroxyl groups at C-6 and C-8 are methylated by FSR2 (PubMed:22492438). The aldehyde is, on the one hand, reduced by FSR3 to 8-O-methylfusarubin alcohol, which equilibrates mainly with 8-O-methylfusarubin and only small amounts of 8-O-methylnectriafurone (PubMed:22492438). On the other hand, the aldehyde can be oxidized to form 8-O-methylfusarubinic acid, a reaction driven by FSR3 equilibrating with 8-O-methylfusarubinlactone, finally resulting in 8-O-methylanhydrofusarubinlactol after a further reduction step and loss of water (PubMed:22492438). 8-O-methylfusarubinic acid can also undergo decarboxylation, resulting in 8-O-methyl-13-hydroxynorjavanicin after another hydroxylation step at C-13 (PubMed:22492438). Both steps are most likely also accomplished by FSR3 (PubMed:22492438). No enzymatic function has been determined so far for either FSR4 and FSR5 (PubMed:22492438). Their deletion does not alter the product spectrum, but the possibility that they catalyze specific enzymatic steps during perithecium development cannot be ruled out (PubMed:22492438). FSR4 might possess a regulatory function in the biosynthesis of fusarubins (PubMed:22492438).
  Evidence for the pathway: experimental (PMID:22492438)
Member: O-methyltransferase fsr2, gene FSR2, UniProt S0DQQ0, EC 2.1.1.-
  Function: O-methyltransferase; part of the gene cluster that mediates the biosynthesis of fusarubins, highly pigmented naphthoquinones responsible for the coloration of the fruiting bodies (PubMed:22492438, PubMed:23825955). The non-reducing polyketide synthase FSR1 is responsible for the condensation of seven acetyl-CoA units to yield a haptaketide (PubMed:22492438). After rings A and B are formed by aldol-type cyclization, the PKS-derived product is released as 6-O-demethylfusarubinaldehyde (PubMed:22492438). Then, two hydroxyl groups at C-5 and C-10 are incorporated by FSR3, and simultaneously hydroxyl groups at C-6 and C-8 are methylated by FSR2 (PubMed:22492438). The aldehyde is, on the one hand, reduced by FSR3 to 8-O-methylfusarubin alcohol, which equilibrates mainly with 8-O-methylfusarubin and only small amounts of 8-O-methylnectriafurone (PubMed:22492438). On the other hand, the aldehyde can be oxidized to form 8-O-methylfusarubinic acid, a reaction driven by FSR3 equilibrating with 8-O-methylfusarubinlactone, finally resulting in 8-O-methylanhydrofusarubinlactol after a further reduction step and loss of water (PubMed:22492438). 8-O-methylfusarubinic acid can also undergo decarboxylation, resulting in 8-O-methyl-13-hydroxynorjavanicin after another hydroxylation step at C-13 (PubMed:22492438). Both steps are most likely also accomplished by FSR3 (PubMed:22492438). No enzymatic function has been determined so far for either FSR4 and FSR5 (PubMed:22492438). Their deletion does not alter the product spectrum, but the possibility that they catalyze specific enzymatic steps during perithecium development cannot be ruled out (PubMed:22492438). FSR4 might possess a regulatory function in the biosynthesis of fusarubins (PubMed:22492438).
  Evidence for the pathway: experimental (PMID:22492438)
Member: FAD-dependent monooxygenase fsr3, gene fsr3, UniProt S0DQN6, EC 1.-.-.-
  Cofactors: FAD
  Function: FAD-dependent monooxygenase; part of the gene cluster that mediates the biosynthesis of fusarubins, highly pigmented naphthoquinones responsible for the coloration of the fruiting bodies (PubMed:22492438, PubMed:23825955). The non-reducing polyketide synthase FSR1 is responsible for the condensation of seven acetyl-CoA units to yield a haptaketide (PubMed:22492438). After rings A and B are formed by aldol-type cyclization, the PKS-derived product is released as 6-O-demethylfusarubinaldehyde (PubMed:22492438). Then, two hydroxyl groups at C-5 and C-10 are incorporated by FSR3, and simultaneously hydroxyl groups at C-6 and C-8 are methylated by FSR2 (PubMed:22492438). The aldehyde is, on the one hand, reduced by FSR3 to 8-O-methylfusarubin alcohol, which equilibrates mainly with 8-O-methylfusarubin and only small amounts of 8-O-methylnectriafurone (PubMed:22492438). On the other hand, the aldehyde can be oxidized to form 8-O-methylfusarubinic acid, a reaction driven by FSR3 equilibrating with 8-O-methylfusarubinlactone, finally resulting in 8-O-methylanhydrofusarubinlactol after a further reduction step and loss of water (PubMed:22492438). 8-O-methylfusarubinic acid can also undergo decarboxylation, resulting in 8-O-methyl-13-hydroxynorjavanicin after another hydroxylation step at C-13 (PubMed:22492438). Both steps are most likely also accomplished by FSR3 (PubMed:22492438). No enzymatic function has been determined so far for either FSR4 and FSR5 (PubMed:22492438). Their deletion does not alter the product spectrum, but the possibility that they catalyze specific enzymatic steps during perithecium development cannot be ruled out (PubMed:22492438). FSR4 might possess a regulatory function in the biosynthesis of fusarubins (PubMed:22492438).
  Evidence for the pathway: experimental (PMID:22492438)

Pathway: Polyketide biosynthesis in Gibberella fujikuroi (strain CBS 195.34 / IMI 58289 / NRRL A-6831) (Bakanae and foot rot disease fungus) (Fusarium fujikuroi).
